Regulon: dasR regulon
Species: Streptomyces coelicolor A3(2)
Database: Abasy Atlas
Regulator gene: SCO5231

Repressed targets (10):
- SCO1390, PTS system sugar phosphotransferase component IIA: strong evidence
- SCO2906: strong evidence
- nagB (SCO5236), glucosamine-6-phosphate deaminase: strong evidence
- SCO5881, response regulator: strong evidence
- SCO2905: strong evidence
- SCO2907, PTS transmembrane component: strong evidence
- SCO2758: strong evidence
- ptsI (SCO1391), phosphoenolpyruvate-protein phosphotransferase: strong evidence
- ptsH (SCO5841), phosphocarrier protein HPr: strong evidence
- actII-4 (SCO5085), actinorhodin cluster activator protein: strong evidence

Targets with no stated sign (348):
- SCO1489, DNA-binding protein: weak evidence
- SCO6236: weak evidence
- SCO4699: weak evidence
- SCO4698: weak evidence
- SCO3266: weak evidence
- SCO3262: weak evidence
- SCO3261: strong evidence
- SCO7330: weak evidence
- SCO5613: weak evidence
- SCO4354: weak evidence
- SCO6127: weak evidence
- SCO6834: weak evidence
- SCO6345: strong evidence
- SCO6344: strong evidence
- SCO7520: weak evidence
- SCO4521: weak evidence
- SCO2681: weak evidence
- SCO4526: weak evidence
- SCO4529: weak evidence
- SCO1061: weak evidence
- SCO1792: weak evidence
- atpE (SCO5368): weak evidence
- SCO0947: weak evidence
- SCO5535: weak evidence
- SCO6336: weak evidence
- SCO5922: weak evidence
- glyQS (SCO2504): weak evidence
- SCO0368: weak evidence
- SCO7742: weak evidence
- SCO7743: weak evidence
- SCO3365: weak evidence
- SCO5322: weak evidence
- SCO6908: weak evidence
- SCO3567: weak evidence
- SCO7392: weak evidence
- sigI (SCO3068): weak evidence
- SCO0319: weak evidence
- SCO0166: weak evidence
- SCO2868: weak evidence
- SCO0311: weak evidence
- SCO2381: weak evidence
- SCO3498: weak evidence
- SCO4816: weak evidence
- SCO4138: weak evidence
- SCO0005: weak evidence
- SCO0003: weak evidence
- IS466A-ORF (SCO3469): weak evidence
- SCO0009: weak evidence
- fba (SCO3649): weak evidence
- rpsT (SCO2563): weak evidence
- SCO4392: weak evidence
- SCO4391: weak evidence
- SCO6169: weak evidence
- SCO0261: weak evidence
- redD (SCO5877), transcriptional regulator RedD: weak evidence
- SCO6512: weak evidence
- SCO6513: weak evidence
- SCO2729: weak evidence
- SCO5616: weak evidence
- SCO2725: weak evidence
- SCO2724: weak evidence
- SCO6300: strong evidence
- SCO6304: weak evidence
- SCO1109: weak evidence
- SCO3139: weak evidence
- SCO3138: weak evidence
- SCO7804: weak evidence
- SCO7416: weak evidence
- SCO7410: weak evidence
- SCO6948: weak evidence
- SCO6862: weak evidence
- SCO5365: weak evidence
- SCO6860: weak evidence
- SCO6861: weak evidence
- SCO0915: weak evidence
- SCO1429: strong evidence
- SCO5916: weak evidence
- secA (SCO3005): weak evidence
- secE (SCO4646): weak evidence
- whiB7 (SCO5190): weak evidence
- SCO2898: weak evidence
- SCO2107: weak evidence
- SCO3989: weak evidence
- kdpA (SCO3718): weak evidence
- SCO7785: weak evidence
- SCO1327: weak evidence
- SCO3679: weak evidence
- SCO5032, alkyl hydroperoxide reductase: weak evidence
- SCO1793: weak evidence
- SCO6004: strong evidence
- SCO6005: weak evidence
- SCO0130: weak evidence
- SCO4334: weak evidence
- SCO1499: weak evidence
- SCO4333: weak evidence
- SCO2603: weak evidence
- SCO2977: weak evidence
- SCO6632: weak evidence
- SCO3079: weak evidence
- SCO0287: weak evidence
- SCO5746: weak evidence
- SCO6640: weak evidence
- SCO5004: strong evidence
- SCO2078: weak evidence
- SCO5003: strong evidence
- SCO5550: strong evidence
- SCO5411: weak evidence
- SCO4432: weak evidence
- SCO7197: weak evidence
- SCO5952: weak evidence
- SCO7350: weak evidence
- SCO4067: weak evidence
- SCO7077: weak evidence
- SCO5827: weak evidence
- SCO6859: weak evidence
- SCO6911: weak evidence
- SCO1471: weak evidence
- SCO2783, monooxygenase: weak evidence
- glgE2 (SCO7335): weak evidence
- glgE1 (SCO5443): weak evidence
- SCO4090: weak evidence
- SCO4092: weak evidence
- SCO0511: weak evidence
- SCO4997: weak evidence
- SCO0103: weak evidence
- SCO4152: weak evidence
- SCO3986: weak evidence
- SCO3305: weak evidence
- SCO2529: weak evidence
- SCO1606: weak evidence
- SCO4800: weak evidence
- SCO1603: weak evidence
- SCO0588: weak evidence
- SCO7775: weak evidence
- SCO0072: weak evidence
- SCO3787: weak evidence
- SCO0079: weak evidence
- SCO5644: weak evidence
- SCO6393: weak evidence
- SCO6170: weak evidence
- SCO3230, CDA peptide synthetase I: weak evidence
- SCO3231, CDA peptide synthetase II: weak evidence
- SCO4874: weak evidence
- dnaE (SCO2064): weak evidence
- SCO5702: weak evidence
- SCO2632: weak evidence
- SCO2738: weak evidence
- SCO2986, hypothetical protein: weak evidence
- SCO6383: weak evidence
- SCO6381: weak evidence
- SCO6387: weak evidence
- SCO6385: weak evidence
- SCO6384: weak evidence
- SCO3043: weak evidence
- dasR (SCO5231), GntR family transcriptional regulator: strong evidence
- SCO5672: weak evidence
- SCO5673: strong evidence
- SCO6952: weak evidence
- SCO6953: weak evidence
- SCO6400: weak evidence
- SCO2188: weak evidence
- SCO3511: weak evidence
- SCO3510: weak evidence
- SCO5428: weak evidence
- SCO0923: weak evidence
- SCO7227: weak evidence
- SCO7226: weak evidence
- SCO7225: strong evidence
- SCO2902: weak evidence
- SCO0382: weak evidence
- SCO0020: weak evidence
- SCO2561: weak evidence
- SCO1645: weak evidence
- SCO7037: weak evidence
- trpS1 (SCO3334): weak evidence
- leuA (SCO2528): weak evidence
- SCO0091: weak evidence
- SCO0090: weak evidence
- SCO0097: weak evidence
- SCO0096: weak evidence
- SCO0099: weak evidence
- SCO3888: weak evidence
- SCO4281: weak evidence
- SCO4284: strong evidence
- SCO4285: strong evidence
- SCO4934: weak evidence
- SCO6033: strong evidence
- SCO6032: strong evidence
- SCO6625: weak evidence
- SCO6627: weak evidence
- SCO2945: weak evidence
- SCO6622: weak evidence
- SCO2946: weak evidence
- SCO4231: weak evidence
- SCO4232: weak evidence
- SCO5013: weak evidence
- SCO2062: weak evidence
- SCO2063: weak evidence
- SCO2065: weak evidence
- SCO5874: weak evidence
- SCO2669: weak evidence
- SCO1166: weak evidence
- SCO1167: weak evidence
- SCO4540: weak evidence
- SCO0968: weak evidence
- SCO7263: strong evidence
- rimP (SCO5703): weak evidence
- SCO7165, sugar-binding integral membrane transport protein: weak evidence
- SCO2833: strong evidence
- SCO3545: weak evidence
- SCO2836: weak evidence
- SCO2987, regulatory protein: weak evidence
- rph (SCO2904): weak evidence
- SCO2013: weak evidence
- SCO5300: weak evidence
- SCO1444: strong evidence
- SCO0661: weak evidence
- SCO2490: weak evidence
- SCO2495: weak evidence
- SCO2494: weak evidence
- SCO2532: weak evidence
- SCO7495: weak evidence
- IS468B-ORF (SCO0098): weak evidence
- SCO2503: strong evidence
- SCO2125: weak evidence
- SCO2505, ABC-transporter metal-binding lipoprotein: weak evidence
- lepA (SCO2562): weak evidence
- SCO0073: weak evidence
- glgC (SCO0961): weak evidence
- SCO0239: weak evidence
- glnA (SCO2198), glutamine synthetase I: weak evidence
- SCO4644: weak evidence
- SCO0010: weak evidence
- SCO5840: weak evidence
- SCO5842: strong evidence
- SCO2990: weak evidence
- SCO2991: weak evidence
- SCO4589: weak evidence
- SCO5117: weak evidence
- SCO2629: weak evidence
- arsI (SCO3067): weak evidence
- SCO6240: weak evidence
- SCO1538: weak evidence
- IS469-ORF (SCO3468): weak evidence
- SCO4466: weak evidence
- SCO6390: weak evidence
- SCO3112: weak evidence
- rpmB1 (SCO5564): weak evidence
- SCO4344: weak evidence
- SCO4342: weak evidence
- SCO5161: weak evidence
- SCO2474: weak evidence
- SCO5342: weak evidence
- SCO5431: weak evidence
- SCO7120: weak evidence
- SCO3503: weak evidence
- SCO7827: weak evidence
- SCO7826: weak evidence
- SCO3504: weak evidence
- SCO5022: weak evidence
- SCO5189: weak evidence
- SCO6807: weak evidence
- SCO3938: weak evidence
- SCO6325: weak evidence
- SCO6321: weak evidence
- SCO6486: strong evidence
- SCO3476: weak evidence
- SCO0018: weak evidence
- SCO7056: strong evidence
- SCO3473: weak evidence
- SCO7752: weak evidence
- SCO7059: weak evidence
- SCO3479: weak evidence
- SCO5332: weak evidence
- SCO5331: weak evidence
- SCO5239: strong evidence
- SCO5237: weak evidence
- dxs2 (SCO6013): strong evidence
- SCO5232: strong evidence
- SCO0050: weak evidence
- vdh (SCO4089): weak evidence
- dagA (SCO3471), extracellular agarase precursor: weak evidence
- SCO4630: weak evidence
- SCO4632: weak evidence
- SCO2371: weak evidence
- SCO0086: weak evidence
- SCO5423: weak evidence
- SCO6401: weak evidence
- SCO3482: weak evidence
- SCO3487: weak evidence
- SCO3484: weak evidence
- SCO4123: weak evidence
- SCO1276, RNA polymerase ECF sigma factor: weak evidence
- SCO6167: weak evidence
- SCO3092: weak evidence
- SCO3398: weak evidence
- SCO0271: weak evidence
- SCO5727: weak evidence
- SCO5728: weak evidence
- SCO6275: weak evidence
- SCO6274: weak evidence
- SCO6273, type I polyketide synthase: weak evidence
- SCO6377: weak evidence
- SCO6373: weak evidence
- SCO0976: weak evidence
- SCO2650: weak evidence
- SCO1116: weak evidence
- SCO7274: weak evidence
- SCO7279: weak evidence
- SCO7018: weak evidence
- SCO7019: weak evidence
- SCO3922: weak evidence
- SCO6871: weak evidence
- pckG (SCO4979): weak evidence
- SCO6876: weak evidence
- SCO5376: strong evidence
- SCO7080: weak evidence
- SCO0615: weak evidence
- SCO6474: weak evidence
- SCO6470: weak evidence
- azoR (SCO0046): weak evidence
- SCO3323, RNA polymerase sigma factor: weak evidence
- SCO0432: weak evidence
- SCO0434, bifunctional maltose and glucose-specific PTS system components IICB: weak evidence
- SCO7494: weak evidence
- SCO3713: weak evidence
- SCO3993: weak evidence
- SCO4987: weak evidence
- SCO7493: weak evidence
- SCO4988: weak evidence
- SCO5238: weak evidence
- SCO7798: weak evidence
- SCO0055: weak evidence
- SCO7792: weak evidence
- SCO0053: weak evidence
- SCO4219: weak evidence
- SCO5751: weak evidence
- pyrR (SCO1488): weak evidence
- SCO3746: weak evidence
- SCO4183: weak evidence
- SCO3218: weak evidence
- SCO5458: weak evidence
- SCO3664: weak evidence
- tuf3 (SCO1321): weak evidence
- SCO6012: strong evidence
- SCO4859: weak evidence
- SCO4914: weak evidence
- SCO4915: weak evidence
